PMPCA: pathway-derived functional interactions
Reactome functional interaction network. Organism: Homo sapiens.

PMPCA acts on [catalysis] AFG3L2, DNAJC19, GRPEL1, GRPEL2, HSPA9, MAIP1, NDUFB8, OTC, PAM16, PHB1, PHB2, SMDT1, SPG7, TIMM17A, TIMM17B, TIMM21, TIMM23, TIMM44, TIMM50.
PMPCA is functionally linked, without direction, to [same complex, shared input] LONP1.
PMPCA is functionally linked, without direction, to [same complex] PMPCB.